Pathway figure: MicroRNA-regulated networks in muscle wasting during cancer cachexia based on meta-analysis data
Paper: The Pathway to Cancer Cachexia: MicroRNA-Regulated Networks in Muscle Wasting Based on Integrative Meta-Analysis. Paula Paccielli Freire, et al. Int J Mol Sci. 2019 Apr;20(8):1962. PMC6515458, Scheme 1
Candidate Homo sapiens genes, from OCR of the figure and alias matching: SOCS3, MSTN, STAT3, JUNB, MEF2C, CAV1, TRIM63, FBXO32, CXCL12, BNIP3, FOXO1, NR3C1, GABARAPL1
